Reaction class: C1b-C6a:*-O6a:C1c+O1a-C1c+O6a
KEGG reaction class RC00463 (atom-type changes at the reaction centre, the different atoms and the matched atoms)

Substrate-product pairs:
L-Histidine / L-Histidinol
2,2-Bis(4'-chlorophenyl)ethanol / Bis(4'-chlorophenyl)acetate
(2R)-3-Sulfolactate / (R)-2,3-Dihydroxypropane-1-sulfonate
Cholest-5-ene-3beta,26-diol / 3beta-Hydroxy-5-cholestenoate
7alpha,26-Dihydroxy-4-cholesten-3-one / 7alpha-Hydroxy-3-oxo-4-cholestenoate

Reactions:
L-Histidinol + 2 NAD+ + H2O <=> L-Histidine + 2 NADH + 2 H+ (R01158)
2,2-Bis(4'-chlorophenyl)ethanol + H2O <=> Bis(4'-chlorophenyl)acetate + 4 H+ (R05251)
Bis(4'-chlorophenyl)acetate <=> 2,2-Bis(4'-chlorophenyl)ethanol + H2O (R05481)
7alpha,26-Dihydroxy-4-cholesten-3-one + 2 Oxygen + 2 NADPH + 2 H+ <=> 7alpha-Hydroxy-3-oxo-4-cholestenoate + 2 NADP+ + 3 H2O (R08725)
Cholest-5-ene-3beta,26-diol + 2 Oxygen + 2 NADPH + 2 H+ <=> 3beta-Hydroxy-5-cholestenoate + 2 NADP+ + 3 H2O (R08726)
(R)-2,3-Dihydroxypropane-1-sulfonate + 2 NAD+ + H2O <=> (2R)-3-Sulfolactate + 2 NADH + 2 H+ (R09545)

Pathways:
Primary bile acid biosynthesis (rn00120)
Sulfoquinovose metabolism (rn00566)
Metabolic pathways (rn01100)
Biosynthesis of amino acids (rn01230)

Orthologs:
histidinol dehydrogenase [EC:1.1.1.23] (K00013)
phosphoribosyl-ATP pyrophosphohydrolase / phosphoribosyl-AMP cyclohydrolase / histidinol dehydrogenase [EC:3.6.1.31 3.5.4.19 1.1.1.23] (K14152)
sulfopropanediol 3-dehydrogenase [EC:1.1.1.308] (K15509)
